Automatic matches of the figure's words to Homo sapiens gene names (unchecked): PDHB, MDH1, SDHA, NDUFB10, MT-ND1, NDUFS8, NDUFB4, MT-CO1, UQCRQ, ATP6V1D, ETFB, UQCRB

Caption: —Diagram of the subset of PSGs that are involved with cellular respiration in (A) the Krebs cycle or (B) the oxidative phosphorylation pathway. We used information from the Genecards and KEGG databases to identify the location where PSG gene products act within the pathways. The font color and symbols (*, +, and −) for PSGs indicate the elevation category of the species for which the gene was identified. PSG results from the multibranch foreground PAML analyses are indicated in bold text.
Paper: Parallel Molecular Evolution in Pathways, Genes, and Sites in High-Elevation Hummingbirds Revealed by Comparative Transcriptomics. Marisa C W Lim, et al. Genome Biol Evol. 2019 Jun;11(6):1573-1585. PMC6553502, F2
Pathway figure: Parallel Molecular Evolution in Pathways, Genes, and Sites in High-Elevation Hummingbirds Revealed by Comparative Transcriptomics
